MNXR117603: RXN-12518.c

Reaction: a (2E,5Z)-alka-2,5-dienoyl-CoA (MNXM13079) + H2O2 (MNXM732620) = a (5Z)-alkan-5-enoyl-CoA (MNXM16716) + O2 (MNXM735438)
Not balanced or not checked.
Compounds:
- a (2E,5Z)-alka-2,5-dienoyl-CoA (MNXM13079; metacycM:trans-2-cis-5-dienoyl-CoA), C27H37N7O17P3S*, charge -4, SMILES [*]/C=C\C/C=C/C(=O)SCCNC(=O)CCNC(=O)[C@H](O)C(C)(C)COP(=O)([O-])OP(=O)([O-])OC[C@H]1O[C@@H](N2C=NC3=C2N=CN=C3N)[C@H](O)[C@@H]1OP(=O)([O-])[O-]
- H2O2 (MNXM732620; chebi:16240), H2O2, charge 0, SMILES [H]OO[H]
- a (5Z)-alkan-5-enoyl-CoA (MNXM16716; metacycM:cis-5-enoyl-CoA), C27H39N7O17P3S*, charge -4, SMILES [*]/C=C\CCCC(=O)SCCNC(=O)CCNC(=O)[C@H](O)C(C)(C)COP(=O)([O-])OP(=O)([O-])OC[C@H]1O[C@@H](N2C=NC3=C2N=CN=C3N)[C@H](O)[C@@H]1OP(=O)([O-])[O-]
- O2 (MNXM735438; chebi:15379), O2, charge 0, SMILES O=O
EC numbers: 1.3.3.6 (acyl-CoA oxidase)

The same reaction in each source database:
- MetaCyc RXN-12518: a (5Z)-alkan-5-enoyl-CoA + dioxygen => a (2E,5Z)-alka-2,5-dienoyl-CoA + hydrogen peroxide
- ModelSEED rxn22963 (RXN-12518.c): O2 + cis-5-enoyl-CoA = H2O2 + trans-2-cis-5-dienoyl-CoA
- ModelSEED rxn22964 (RXN-12518.x): O2 + cis-5-enoyl-CoA = H2O2 + trans-2-cis-5-dienoyl-CoA
